The unfolded protein response pathway
Role of endoplasmic reticulum stress in the pathogenesis of nonalcoholic fatty liver disease. Xue-Qun Zhang, et al. World J Gastroenterol. 2014 Feb 21;20(7):1768-1776. PMC3930975, F1

The unfolded protein response pathway. When the unfolded protein response is activated, the first event is the dissociation of the chaperone Bip from the three integral proteins PERK, IRE1, and ATF6, leading to their activation. When activated, PERK phosphorylates and inhibits eiF2α, leading to a global decrease in protein translation. Moreover, p-eiF2α activates ATF4, which induces the expression of several genes, including amino acid transporters, chaperones, and CHOP. Activation of IRE1 promotes the splicing of XBP1 mRNA and the subsequent transcription of molecular chaperones and genes involved in ERAD. Finally, activated ATF6 undergoes proteolytic cleavage in the Golgi, transactivating genes such as endoplasmic reticulum (ER) chaperones and foldases. Bip: Binding immunoglobulin protein; ATF6: Activating transcription factor-6; IRE1: Inositol requiring enzyme-1; PERK: Protein kinase RNA-like ER kinase; XBP1: X-box-binding protein-1; eiF2α: Eukaryotic translation initiation factor 2α; ATF4: Transcription factor 4; ERAD: Endoplasmic reticulum associated protein degradation; CHOP: C/EBP-homologous protein.

Candidate Homo sapiens genes, from OCR of the figure and alias matching: XBP1, ATF4, ATF6
